The Bacterial (Planctomycetes) Nuclear Pore-like Complex (B-NPC) Family (TC 1.I.3)

Transporter Classification Database family. Class 1: Channels/Pores; subclass 1.I: Membrane-bounded Channels.

The Bacterial (Planctomycetes) Nuclear Pore-like Complex (B-NPC) Family Planctomycetes are distinguished from other Bacteria by compartmentalization of cells via internal membranes. The planctomycete Gemmata obscuriglobus contains a nuclear body-like compartment, and thus possesses a type of cell organization with parallels to the eukaryote nucleus. Sagulenko et al. 2017 showed that pore-like structures occur in internal membranes of G.obscuriglobus and that they have elements structurally similar to those of eukaryote nuclear pores, including a basket, ring-spoke structure, and eight-fold rotational symmetry. Bioinformatic analysis of proteomic data revealed that some of the G. obscuriglobus proteins associated with pore-containing membranes possess structural domains found in eukaryote nuclear pore complexes. Moreover, immunogold labelling demonstrates localization of one such protein, containing a β-propeller domain, specifically to the G. obscuriglobus pore-like structures. Finding bacterial pores within internal cell membranes and with structural similarities to eukaryote nuclear pore complexes raises the dual possibilities of either hitherto undetected homology or stunning evolutionary convergence (Sagulenko et al. 2017).